Organism: Homo sapiens
Source: TRRUST v2
Content: regulatory links found by sentence-based text mining and checked by hand

Repressed targets (2):
- CDH6 (cadherin 6): PMID 19070387
- IGFBP3 (insulin like growth factor binding protein 3): PMID 19070387

Targets, direction not stated (7):
- SETDB1 (SET domain bifurcated histone lysine methyltransferase 1): PMID 16682412
- SFRP5 (secreted frizzled related protein 5): PMID 24374650
- POU5F1 (POU class 5 homeobox 1): PMID 22867868
- SFRP1 (secreted frizzled related protein 1): PMID 24374650
- CDKN2A (cyclin dependent kinase inhibitor 2A): PMID 17490527
- JUP (junction plakoglobin): PMID 17998942
- CDKN1A (cyclin dependent kinase inhibitor 1A): PMID 24957603

Transcription factor: DNMT3A (DNA methyltransferase 3 alpha)
